(3R)-hydroxy-undecanoyl-CoA (cpd36049) in ModelSEED biochemistry

formula C32H52N7O18P3S, charge -4, mass 947.78; SMILES CCCCCCCC[C@@H](O)CC(=O)SCCNC(=O)CCNC(=O)[C@H](O)C(C)(C)COP(=O)([O-])OP(=O)([O-])OC[C@H]1O[C@@H](n2cnc3c(N)ncnc32)[C@H](O)[C@@H]1OP(=O)([O-])[O-]; InChIKey JIOGXINZSOQEGE-MAWALYKISA-J

MetaCyc CPD-15657

Consumed in:
- H2O + NAD + O2 + CoA + (3R)-hydroxy-undecanoyl-CoA => NADH + Acetyl-CoA + H2O2 + H+ + (3R)-hydroxy-nonanoyl-CoA (rxn41849)
- (3R)-hydroxy-undecanoyl-CoA <=> H2O + (3E)-undec-2-enoyl-CoA (rxn43616)